Chromosome preference of disease genes and vectorization for the prediction of non-coding disease genes
Chromosome preference of disease genes and vectorization for the prediction of non-coding disease genes. Hui Peng, et al. Oncotarget. 2017 Oct 3;8(45):78901-78916. PMC5668007, F1

A disease-lncRNA gene pair can be represented by the integration of four sub-vectors including disease gene chromosome substructures’ distribution information entropy vector (disease gene distribution vector), the disease gene enriched pathway groups’ distribution information entropy vector (disease pathway distribution vector), the lncRNA gene sequence’s k-mer frequency vector and the lncRNA gene expression profile.
